Organism: Homo sapiens
Source: CORUM
Cell line: HEK293T cells
Purification: affinity chromatography technology; coimmunoprecipitation
Reference: PMID 23140275

Subunits (2):
- RAB8A (RAB8A, member RAS oncogene family): Ras-related protein Rab-8A
- SYTL4 (synaptotagmin like 4): Synaptotagmin-like protein 4

Complex: RAB8A-SYTL4 complex
Synonyms: RAB8-SLP4 complex
Functions: platelet degranulation
